Pathway figure: Comparison diagram of macrophage lipid metabolism reprogramming between physiological state and sepsis states
Paper: Macrophage metabolism reprogramming in sepsis: Pathogenesis and therapeutic implications (Review). Tong Zhao, et al. Int J Mol Med. 2026 Jun;57(6). PMC13085979, F2
Possible Homo sapiens genes, matched automatically to the figure's text: CD36, BTK, NLRP3, TLR4

Caption: Comparison diagram of macrophage lipid metabolism reprogramming between physiological state and sepsis states. Under physiological conditions (left), macrophages maintain FAO dominated energy metabolism through CD36 and CPT1a mediated lipid uptake, while acetyl CoA enters the TCA cycle to support OXPHOS. ABCA1/ABCG1 mediates cholesterol efflux to stabilize cell membrane function. Anti-inflammatory factors promote M2 polarization through PPARγ signaling. In sepsis (right figure), lipid uptake (increased CD36) increases while FAO is impaired (especially inhibited by TREM2-SHP1 axis), leading to lipid accumulation and lipotoxicity. Cholesterol efflux disorder exacerbates lipid raft aggregation and TLR inflammatory signaling. In addition, saturated fatty acids and NLRP3 inflammasome activation drive M1 polarization dominant inflammation, while anti-inflammatory pathways such as PPARγ/LXR are inhibited. This lipid metabolic network is functionally coupled with glucose metabolism, where glycolytic-derived acetyl-CoA supports de novo lipogenesis, reflecting a high degree of substrate interdependency. FAO, fatty acid oxidation; CD36, cluster of differentiation 36; CPT1a, carnitine palmitoyltransferase 1a; TCA, tricarboxylic acid; OXPHOS, oxidative phosphorylation; ABCA1, ATP-binding cassette protein A1; ABCG1, ATP-binding cassette protein G1; IL, interleukin; PPARγ, peroxisome proliferator activated receptor γ; FFA, free fatty acids; TLR, toll-like receptor; TNF-α, tumor necrosis factor-α; NLRP3, NOD-like receptor domain-containing protein 3; LXR, liver X receptors; HNF4, hepatocyte nuclear factor 4; TREM2, triggering receptor expressed on myeloid cells 2; SHP1, SH2-containing protein tyrosine phosphatase-1
